BioModels MODEL1006230077: Vinnakota2006_MuscleGlycogenolysis_ModelA (part 2 of 2)

Publication: PMID 16617075

This a model from the article:
Dynamics of muscle glycogenolysis modeled with pH time course computation and pH-dependent reaction equilibria and enzyme kinetics.
Vinnakota K, Kemp ML, Kushmerick MJ. Biophys J 2006 Aug 15;91(4):1264-87 16617075 ,
Abstract:
Cellular metabolites are moieties defined by their specific binding constants to H+, Mg2+, and K+ or anions without ligands. As a consequence, every biochemical reaction in the cytoplasm has an associated proton stoichiometry that is generally noninteger- and pH-dependent. Therefore, with metabolic flux, pH is altered in a medium with finite buffer capacity. Apparent equilibrium constants and maximum enzyme velocities, which are functions of pH, are also altered. We augmented an earlier mathematical model of skeletal muscle glycogenolysis with pH-dependent enzyme kinetics and reaction equilibria to compute the time course of pH changes. Analysis shows that kinetics and final equilibrium states of the closed system are highly constrained by the pH-dependent parameters. This kinetic model of glycogenolysis, coupled to creatine kinase and adenylate kinase, simulated published experiments made with a cell-free enzyme mixture to reconstitute the network and to synthesize PCr and lactate in vitro. Using the enzyme kinetic and thermodynamic data in the literature, the simulations required minimal adjustments of parameters to describe the data. These results show that incorporation of appropriate physical chemistry of the reactions with accurate kinetic modeling gives a reasonable simulation of experimental data and is necessary for a physically correct representation of the metabolic network. The approach is general for modeling metabolic networks beyond the specific pathway and conditions presented here.
This model was taken from the CellML repository and automatically converted to SBML.
The original model was: Vinnakota K, Kemp ML, Kushmerick MJ. (2006) - version=1.0
The original CellML model was created by:
Geoffrey Nunns
The University of Auckland

- dmgLACdpH = Mg / c0 * 10^(-pH_cy + pKa1_LAC + pKamg_LAC) * ln(10) / P_LAC^2
- NH_ULAC = 5
- deltaGof_ULAC = -516.72
- deltaGpof_ULAC = deltaGof_ULAC + NH_ULAC * ln(10) * R * T * pH_cy - IcorrdeltaGpof * (1 - NH_ULAC)
- dNH_GLY = -10
- deltaGpo_GLY = 655.7 + dNH_GLY * ln(10) * R * T * pH_cy
- NH_NAD = 26
- deltaGof_NAD = 0
- deltaGpof_NAD = deltaGof_NAD + NH_NAD * ln(10) * R * T * pH_cy - IcorrdeltaGpof * (1 - NH_NAD)
- NH_NADH = 27
- deltaGof_NADH = 22.65
- deltaGpof_NADH = deltaGof_NADH + NH_NADH * ln(10) * R * T * pH_cy - IcorrdeltaGpof * (4 - NH_NADH)
- NH_H2O = 2
- deltaGof_H2O = -237.19
- deltaGpof_H2O = deltaGof_H2O + NH_H2O * ln(10) * R * T * pH_cy - IcorrdeltaGpof * (0 - NH_H2O)
- NH_H = 1
- deltaGof_H = 0
- deltaGpof_H = deltaGof_H + NH_H * ln(10) * R * T * pH_cy
- deltaH_CK = Navg_ATP + Navg_CR - Navg_PCR - Navg_ADP + NH_ATP4 + NH_HCR - NH_HPCR - NH_ADP3
- Kref_CK = 2.58
- deltaHo_CKo = -17.55
- deltaH1_CK = deltaHo_CKo + Icorr * (2^2 + 3^2 + 1^2 - 4^2 - 0^2)
- Kref_CKI = exp(ln(Kref_CK) + alphadebye * sqrt(I) * (2^2 + 3^2 + 1^2 - 4^2 - 0^2) / (1 + B * sqrt(I)))
- Kref_CKT = 10^(log10(Kref_CKI) - TcorrpKa * deltaH1_CK)
- deltaGpo_CK = (-R) * T * ln(Kref_CKT)
- Kapp_CK = exp((-deltaGpo_CK) / (R * T)) * 10^(-pH_cy) * P_ATP * P_CR / (P_PCR * P_ADP)
- deltaH_ADK = 2 * Navg_ADP - Navg_ATP - Navg_AMP + 2 * NH_ADP3 - NH_ATP4 - NH_AMP2
- deltaGpo_ADK = 2 * deltaGpof_ADP3 - deltaGpof_ATP4 - deltaGpof_AMP2
- Kapp_ADK = exp((-deltaGpo_ADK) / (R * T)) * P_ADP^2 / (P_ATP * P_AMP)
- deltaH_GP = Navg_G1P - Navg_Pi + 1 - NH_HPi2
- deltaGpo_GP = deltaGpo_GLY + deltaGpof_UG1P - deltaGpof_HPi2
- Kapp_GP = exp((-deltaGpo_GP) / (R * T)) * P_G1P / P_Pi
- deltaH_PGLM = Navg_G6P - Navg_G1P + NH_UG6P - NH_UG1P
- deltaGpo_PGLM = deltaGpof_UG6P - deltaGpof_UG1P
- Kapp_PGLM = exp((-deltaGpo_PGLM) / (R * T)) * P_G6P / P_G1P
- deltaH_PGI = Navg_F6P - Navg_G6P + NH_UF6P - NH_UG6P
- deltaGpo_PGI = deltaGpof_UF6P - deltaGpof_UG6P
- Kapp_PGI = exp((-deltaGpo_PGI) / (R * T)) * P_F6P / P_G6P
- deltaH_PFK = Navg_ADP + Navg_FDP - Navg_F6P - Navg_ATP + NH_ADP3 + NH_UFDP - NH_UF6P - NH_ATP4
- deltaGpo_PFK = deltaGpof_UFDP + deltaGpof_ADP3 + deltaGpof_H - deltaGpof_UF6P - deltaGpof_ATP4
- Kapp_PFK = exp((-deltaGpo_PFK) / (R * T)) * P_FDP * P_ADP / (P_F6P * P_ATP * 10^(-pH_cy))
- deltaH_ALD = Navg_DHAP + Navg_GAP - Navg_FDP + NH_UDHAP + NH_UGAP - NH_UFDP
- deltaGpo_ALD = deltaGpof_UDHAP + deltaGpof_UGAP - deltaGpof_UFDP
- Kapp_ALD = 1 * exp((-deltaGpo_ALD) / (R * T)) * P_GAP * P_FDP / P_DHAP
- deltaH_TPI = Navg_DHAP - Navg_GAP + NH_UDHAP - NH_UGAP
- deltaGpo_TPI = deltaGpof_UDHAP - deltaGpof_UGAP
- Kapp_TPI = exp((-deltaGpo_TPI) / (R * T)) * P_DHAP / P_GAP
- deltaH_GAPDH = Navg_13DPG - Navg_GAP - Navg_Pi + NH_U13DPG + NH_NADH - NH_UGAP - NH_HPi2 - NH_NAD
- deltaGpo_GAPDH = deltaGpof_U13DPG + deltaGpof_NADH + deltaGpof_H - deltaGpof_HPi2 - deltaGpof_UGAP - deltaGpof_NAD
- Kapp_GAPDH = exp((-deltaGpo_GAPDH) / (R * T)) * P_13DPG / (P_Pi * P_GAP * 10^(-pH_cy) * 1)
- deltaH_G3PDH = Navg_DHAP - Navg_G3P + NH_UDHAP + NH_NADH - NH_NAD - NH_UG3P
- deltaGpo_G3PDH = deltaGpof_H + deltaGpof_NADH + deltaGpof_UDHAP - deltaGpof_NAD - deltaGpof_UG3P
- Kapp_G3PDH = exp((-deltaGpo_G3PDH) / (R * T)) * P_DHAP / (P_G3P * 10^(-pH_cy))
- deltaH_PGK = Navg_3PG + Navg_ATP - Navg_13DPG - Navg_ADP + NH_U3PG + NH_ATP4 - NH_U13DPG - NH_ADP3
- deltaGpo_PGK = deltaGpof_ATP4 + deltaGpof_U3PG - deltaGpof_U13DPG - deltaGpof_ADP3
- Kapp_PGK = exp((-deltaGpo_PGK) / (R * T)) * P_ATP * P_3PG / (P_13DPG * P_ADP)
- deltaH_PGM = Navg_2PG - Navg_3PG + NH_U2PG - NH_U3PG
- deltaGpo_PGM = deltaGpof_U2PG - deltaGpof_U3PG
- Kapp_PGM = exp((-deltaGpo_PGM) / (R * T)) * P_2PG / P_3PG
- deltaH_ENOL = Navg_PEP - Navg_2PG + NH_H2O + NH_UPEP - NH_U2PG
- deltaGpo_ENOL = deltaGpof_H2O + deltaGpof_UPEP - deltaGpof_U2PG
- Kapp_ENOL = exp((-deltaGpo_ENOL) / (R * T)) * P_PEP / P_2PG
- deltaH_PK = Navg_PYR + Navg_ATP - Navg_PEP - Navg_ADP + NH_UPYR + NH_ATP4 - NH_UPEP - NH_ADP3
- deltaGpo_PK = deltaGpof_UPYR + deltaGpof_ATP4 - deltaGpof_H - deltaGpof_UPEP - deltaGpof_ADP3
- Kapp_PK = exp((-deltaGpo_PK) / (R * T)) * P_PYR * P_ATP * 10^(-pH_cy) / (P_PEP * P_ADP)
- deltaH_LDH = Navg_LAC - Navg_PYR + NH_ULAC + NH_NAD - NH_UPYR - NH_NADH
- deltaGpo_LDH = deltaGpof_ULAC + deltaGpof_NAD - deltaGpof_UPYR - deltaGpof_NADH - deltaGpof_H
- Kapp_LDH = exp((-deltaGpo_LDH) / (R * T)) * P_LAC * 10^(-pH_cy) / P_PYR
- deltaH_ATPase = Navg_ADP + Navg_Pi - Navg_ATP + NH_ADP3 + NH_HPi2 - NH_ATP4 - NH_H2O
- deltaGpo_ATPase = deltaGpof_ADP3 + deltaGpof_HPi2 + deltaGpof_H - deltaGpof_H2O - deltaGpof_ATP4
- Kapp_ATPase = exp((-deltaGpo_ATPase) / (R * T)) * P_ADP * P_Pi / (P_ATP * 10^(-pH_cy))
- Vfgly = Par_1
- expno = Par_100
- fracA = {Par_2 if expno != 45; 0.001 if time < 40; 0.004 if time >= 40 and time < 80; 0.01 if time >= 80 and time < 100; 0.04 if time >= 100}
- KgpA_glyf = Par_3
- KgpA_pi = Par_4
- KgpA_igly = Par_5
- KgpA_ipi = Par_6
- KgpA_glyb = Par_7
- KgpA_g1p = Par_8
- KgpA_ig1p = Par_9
- Dglya = 1 + Gly / KgpA_glyf + Pi / KgpA_pi + Gly * Pi / (KgpA_glyf * KgpA_ipi) + Gly / KgpA_glyb + G1P / KgpA_g1p + Gly * G1P / (KgpA_ig1p * KgpA_glyb)
- pa = 1.404 / (1 + 10^(5.94 - pH_cy) + 10^(pH_cy - 7.29))
- VbglyA = pa * Vfgly * KgpA_glyb * KgpA_ig1p / (KgpA_igly * KgpA_pi * Kapp_GP)
- glyAF = pa * Vfgly * Pi / (KgpA_igly * KgpA_pi) / Dglya
- glyAR = VbglyA * Gly / (KgpA_glyb * KgpA_ig1p) / Dglya
- flux_GPa = fracA * (Gly * glyAF - G1P * glyAR)
- fracB = 1 - fracA
- KgpB_pi = Par_10
- KgpB_ipi = Par_11
- KgpB_iglyf = Par_12
- KgpB_g1p = Par_13
- KgpB_ig1p = Par_14
- KgpB_iglyb = Par_15
- Kgp_amp = Par_16
- interactioncoeff = Par_17
- nH = Par_18
- M = (AMP / Kgp_amp)^nH / interactioncoeff / (1 + (AMP / Kgp_amp)^nH / interactioncoeff)
- Dglyb = 1 + Gly / KgpB_iglyf + Pi / KgpB_ipi + Gly / KgpB_iglyb + G1P / KgpB_ig1p + Gly * Pi / (KgpB_iglyf * KgpB_pi) + Gly * G1P / (KgpB_g1p * KgpB_iglyb)
- pb = 1.75 / (1 + 10^(6.12 - pH_cy) + 10^(pH_cy - 7.03))
- VbglyB = pb * Vfgly * KgpB_g1p * KgpB_iglyb / (KgpB_iglyf * KgpB_pi * Kapp_GP)
- glyBF = pb * M * Vfgly * Pi / (KgpB_iglyf * KgpB_pi) / Dglyb
- glyBR = M * VbglyB * Gly / (KgpB_g1p * KgpB_iglyb) / Dglyb
- flux_GPb = fracB * (Gly * glyBF - G1P * glyBR)
- Vffpglm = Par_19
- Kpglm_g1p = Par_20
- Kpglm_g6p = Par_21
- Vfpglm = Vffpglm * 1.329 / (1 + 10^(-pH_cy + 6.64) + 10^(pH_cy - 8.36))
- Vbpglm = Vfpglm * Kpglm_g6p / (Kpglm_g1p * Kapp_PGLM)
- v_PGLM = (Vfpglm * G1P / Kpglm_g1p - Vbpglm * G6P / Kpglm_g6p) / (1 + G1P / Kpglm_g1p + G6P / Kpglm_g6p)
- Vbbpgi = Par_22
- Kpgi_g6p = Par_23
- Kpgi_f6p = Par_24
- Vbpgi = Vbbpgi / (1 + 10^(-pH_cy + 6.94) + 10^(pH_cy - 9.35))
- Vfpgi = Vbpgi * Kpgi_g6p / Kpgi_f6p * Kapp_PGI
- v_PGI = (Vfpgi * G6P / Kpgi_g6p - Vbpgi * F6P / Kpgi_f6p) / (1 + F6P / Kpgi_f6p + G6P / Kpgi_g6p)
- Vffpfk = Par_25
- Kpfk_f6p = Par_26
- Kpfk_f6pT = Par_27
- Kpfk_atp = Par_28
- Kpfk_atpT = Par_29
- Kpfk_fbp = Par_30
- Kpfk_fbpT = Par_31
- Kpfk_adp = Par_32
- Kpfk_adpT = Par_33
- Kpfki = Par_34
- Kmpfk = Par_35
- d = Par_36
- e_ = Par_37
- Lo = Par_38
- Vfpfk = Vffpfk / (1 + (pH_cy / 6.8)^(-30))
- Vbpfk = Vfpfk * Kpfk_fbp * Kpfk_adp / (Kpfk_f6p * Kpfk_atp * Kapp_PFK)
- L = Lo * ((1 + ATP / Kpfki) / (1 + d * ATP / Kpfki) * (1 + e_ * AMP / Kmpfk) / (1 + AMP / Kmpfk))^4
- alpha = Kpfk_f6p * Kpfk_atp / (Kpfk_f6pT * Kpfk_atpT)
- Delta = (1 + F6P / Kpfk_f6p) * (1 + ATP / Kpfk_atp) + FBP / Kpfk_fbp + ADP / Kpfk_adp * (1 + FBP / Kpfk_fbp)
- Deltap = (1 + F6P / Kpfk_f6pT) * (1 + ATP / Kpfk_atpT) + FBP / Kpfk_fbpT + ADP / Kpfk_adpT * (1 + FBP / Kpfk_fbpT)
- v_PFK = (Vfpfk * F6P * ATP / (Kpfk_f6p * Kpfk_atp) / Delta - Vbpfk * ADP * FBP / (Kpfk_adp * Kpfk_fbp) / Delta) * (1 + alpha * L * (Deltap / Delta)^3) / (1 + L * (Deltap / Delta)^4)
- Vffald = Par_39
- Kald_fbp = Par_40
- Kald_dhap = Par_41
- Kald_gap = Par_42
- Vfald = Vffald * 1.013 / (1 + 10^(-pH_cy + 5.32) + 10^(pH_cy - 9.15))
- Vbald = Vfald * Kald_gap * Kald_dhap / (Kald_fbp * Kapp_ALD)
- v_ALD = (Vfald * FBP / Kald_fbp - Vbald * GAP * DHAP / (Kald_gap * Kald_dhap)) / (1 + FBP / Kald_fbp + GAP / Kald_gap + DHAP / Kald_dhap)
- Vfftpi = Par_43
- Ktpi_gap = Par_44
- Ktpi_dhap = Par_45
- Vftpi = Vfftpi
- Vbtpi = Vftpi * Ktpi_dhap / (Ktpi_gap * Kapp_TPI)
- v_TPI = (Vftpi * GAP / Ktpi_gap - Vbtpi * DHAP / Ktpi_dhap) / (1 + GAP / Ktpi_gap + DHAP / Ktpi_dhap)
- Vbbg3pdh = Par_46
- Kg3pdh_g3p = Par_47
- Kg3pdh_nad = Par_48
- Kg3pdh_dhap = Par_49
- Kg3pdh_nadh = Par_50
- Dg3pdh = (1 + G3P / Kg3pdh_g3p + NADH / Kg3pdh_nadh) * (1 + DHAP / Kg3pdh_dhap + NAD / Kg3pdh_nadh)
- Vbg3pdh = Vbbg3pdh
- Vfg3pdh = Vbg3pdh * Kg3pdh_g3p * Kg3pdh_nad * Kapp_G3PDH / (Kg3pdh_dhap * Kg3pdh_nadh)
- v_G3PDH = (Vfg3pdh * G3P * NAD / (Kg3pdh_g3p * Kg3pdh_nad) - Vbg3pdh * DHAP * NADH / (Kg3pdh_dhap * Kg3pdh_nadh)) / Dg3pdh
- Vffgad = Par_51
- Kgapdh_gap = Par_52
- Kgapdh_nad = Par_53
- Kgapdh_pi = Par_54
- Kgapdh_bpg = Par_55
- Kgapdh_nadh = Par_56
- Dgap = 1 + Pi / Kgapdh_pi + GAP / Kgapdh_gap + NAD / Kgapdh_nad + GAP * NAD / (Kgapdh_gap * Kgapdh_nad) + GAP * NAD * Pi / (Kgapdh_gap * Kgapdh_nad * Kgapdh_pi) + BPG / Kgapdh_bpg + NADH / Kgapdh_nadh + BPG * NADH / (Kgapdh_nadh * Kgapdh_bpg)
- Vfgad = Vffgad * 0.0007 * exp(pH_cy * 0.8979)
- Vbgad = Vfgad * Kgapdh_bpg * Kgapdh_nadh / (Kgapdh_gap * Kgapdh_pi * Kgapdh_nad * Kapp_GAPDH)
- v_GAPDH = (Vfgad * GAP * NAD * Pi / (Kgapdh_nad * Kgapdh_gap * Kgapdh_pi) - Vbgad * BPG * NADH / (Kgapdh_bpg * Kgapdh_nadh)) / Dgap
- Vbbpgk = Par_57
- Kpgk_bpg = Par_58
- Kpgk_adp = Par_59
- Kpgk_3pg = Par_60
- Kpgk_atp = Par_61
- Vbpgk = Vbbpgk
- Vfpgk = Vbpgk * Kpgk_bpg * Kpgk_adp / (Kpgk_3pg * Kpgk_atp) * Kapp_PGK
- D_PGK = 1 + ADP / Kpgk_adp + BPG / Kpgk_bpg + BPG * ADP / (Kpgk_bpg * Kpgk_adp) + P3G / Kpgk_3pg + ATP / Kpgk_atp + P3G * ATP / (Kpgk_3pg * Kpgk_atp)
- v_PGK = (Vfpgk * BPG * ADP / (Kpgk_adp * Kpgk_bpg) - Vbpgk * ATP * P3G / (Kpgk_atp * Kpgk_3pg)) / D_PGK
- Vffpgm = Par_62
- Kpgm_3pg = Par_63
- Kpgm_2pg = Par_64
- Vfpgm = Vffpgm * 0.989 / (1 + 10^(-pH_cy + 5.62) + 10^(pH_cy - 8.74))
- Vbpgm = Vfpgm * Kpgm_2pg / (Kpgm_3pg * Kapp_PGM)
- v_PGM = (Vfpgm * P3G / Kpgm_3pg - Vbpgm * P2G / Kpgm_2pg) / (1 + P3G / Kpgm_3pg + P2G / Kpgm_2pg)
- Vffen = Par_65
- Ken_2pg = Par_66
- Ken_pep = Par_67
- Vfen = Vffen
- Vben = Vfen * Ken_pep / (Ken_2pg * Kapp_ENOL)
- v_ENOL = (Vfen * P2G / Ken_2pg - Vben * PEP / Ken_pep) / (1 + PEP / Ken_pep + P2G / Ken_2pg)
- Vffpk = Par_68
- Kpk_pep = Par_69
- Kpk_adp = Par_70
- Kpk_pyr = Par_71
- Kpk_atp = Par_72
- Vfpk = Vffpk * 1.05 / (1 + 10^(-pH_cy + 5.58) + 10^(pH_cy - 8.79))
- Vbpk = Vfpk * Kpk_pyr * Kpk_atp / (Kpk_pep * Kpk_adp * Kapp_PK)
- v_PK = (Vfpk * PEP * ADP / (Kpk_pep * Kpk_adp) - Vbpk * PYR * ATP / (Kpk_pyr * Kpk_atp)) / (1 + PEP / Kpk_pep + ADP / Kpk_adp + PEP * ADP / (Kpk_pep * Kpk_adp) + ATP / Kpk_atp + PYR / Kpk_pyr + PYR * ATP / (Kpk_pyr * Kpk_atp))
- Vffldh = Par_73
- Kldh_pyr = Par_74
- Kldh_nadh = Par_75
- Kldh_lac = Par_76
- Kldh_nad = Par_77
- Vfldh = Vffldh * ((-0.1134) * pH_cy + 1.6069)
- Vbldh = Vfldh * Kldh_lac * Kldh_nad / (Kldh_pyr * Kldh_nadh * Kapp_LDH)
- v_LDH = (Vfldh * PYR * NADH / (Kldh_pyr * Kldh_nadh) - Vbldh * LAC * NAD / (Kldh_lac * Kldh_nad)) / (1 + PYR / Kldh_pyr + NADH / Kldh_nadh + PYR * NADH / (Kldh_pyr * Kldh_nadh) + LAC / Kldh_lac + NAD / Kldh_nad + LAC * NAD / (Kldh_lac * Kldh_nad))
- VmaxATPase = {Par_88 if expno != 5 and expno != 45; Par_88 if expno != 5 and expno = 45 and time >= 110; Par_88 if expno = 5 and time > 30; otherwise 0}
- Katp_ATPase = Par_89
- ATPase = VmaxATPase * ATP / (Katp_ATPase + ATP)
- VforCK = Par_78
- Kck_pcr = Par_79
- Kck_iatp = Par_80
- Kck_iadp = Par_81
- Kck_ipcr = Par_82
- Kck_cr = Par_83
- VrevCK = VforCK / Kapp_CK * Kck_iatp * Kck_cr / (Kck_iadp * Kck_pcr)
- CK = (VrevCK * ATP * Cr / (Kck_iatp * Kck_cr) - VforCK * ADP * PCr / (Kck_iadp * Kck_pcr)) / (1 + ADP / Kck_iadp + PCr / Kck_ipcr + PCr * ADP / (Kck_iadp * Kck_pcr) + ATP / Kck_iatp + Cr * ATP / (Kck_cr * Kck_iatp))
- Vfadk = Par_84
- Kadk_amp = Par_85
- Kadk_atp = Par_86
- Kadk_adp = Par_87
- Vbadk = Vfadk * Kadk_adp^2 / (Kadk_amp * Kadk_atp * Kapp_ADK)
- ADK = (Vfadk * ATP * AMP / (Kadk_atp * Kadk_amp) - Vbadk * (ADP / Kadk_adp)^2) / (1 + ATP / Kadk_atp + AMP / Kadk_amp + ATP * AMP / (Kadk_atp * Kadk_amp) + 2 * ADP / Kadk_adp + ADP^2 / Kadk_adp^2)
- carnosine = Par_92
- tris = Par_91
- acetate = Par_93
- bufcapfixed = ln(10) * carnosine * 10^(-pH_cy - 6.87) / (10^(-pH_cy) + 10^(-6.87))^2 + ln(10) * tris * 10^(-pH_cy - 8.3) / (10^(-pH_cy) + 10^(-8.3))^2 + ln(10) * acetate * 10^(-pH_cy - 4.8) / (10^(-pH_cy) + 10^(-4.8))^2
- bufcapmetab = ln(10) * 10^(-pH_cy) * c0 * (1 + dNavgPidH * Pi + dNavgATPdH * ATP + dNavgADPdH * ADP + dNavgAMPdH * AMP + dNavgPCRdH * PCr + dNavgCRdH * Cr + dNavgG1PdH * G1P + dNavgG6PdH * G6P + dNavgF6PdH * F6P + dNavgFDPdH * FBP + dNavgGAPdH * GAP + dNavgDHAPdH * DHAP + dNavgG3PdH * G3P + dNavg13DPGdH * BPG + dNavg3PGdH * P3G + dNavg2PGdH * P2G + dNavgPEPdH * PEP + dNavgPYRdH * PYR + dNavgLACdH * LAC)
- protons_consumed = deltaH_CK * (-CK) + deltaH_ADK * ADK + deltaH_PGLM * v_PGLM + deltaH_GP * (flux_GPa + flux_GPb) + deltaH_PGI * v_PGI + deltaH_PFK * v_PFK + deltaH_ALD * v_ALD + deltaH_TPI * v_TPI + deltaH_GAPDH * v_GAPDH + deltaH_PGK * v_PGK + deltaH_PGM * v_PGM + deltaH_ENOL * v_ENOL + deltaH_PK * v_PK + deltaH_LDH * v_LDH + deltaH_G3PDH * v_G3PDH
- CKprtflux = deltaH_CK * (-CK)
- glycprtflux = deltaH_PGLM * v_PGLM + deltaH_GP * (flux_GPa + flux_GPb) + deltaH_PGI * v_PGI + deltaH_PFK * v_PFK + deltaH_ALD * v_ALD + deltaH_TPI * v_TPI + deltaH_GAPDH * v_GAPDH + deltaH_PGK * v_PGK + deltaH_PGM * v_PGM + deltaH_ENOL * v_ENOL + deltaH_PK * v_PK + deltaH_LDH * v_LDH + deltaH_G3PDH * v_G3PDH
- pHODEterm1 = protons_consumed / (bufcapfixed + bufcapmetab)
- pHODEterm2 = (dNavgPidmg * Pi + dNavgATPdmg * ATP + dNavgADPdmg * ADP + dNavgAMPdmg * AMP + dNavgPCRdmg * PCr + dNavgCRdmg * Cr + dNavgG1Pdmg * G1P + dNavgG6Pdmg * G6P + dNavgF6Pdmg * F6P + dNavgFDPdmg * FBP + dNavgGAPdmg * GAP + dNavgDHAPdmg * DHAP + dNavgG3Pdmg * G3P + dNavg13DPGdmg * BPG + dNavg3PGdmg * P3G + dNavg2PGdmg * P2G + dNavgPEPdmg * PEP + dNavgPYRdmg * PYR + dNavgLACdmg * LAC) / (bufcapfixed + bufcapmetab)
- denom_mgODE = -1 - (dmgATP2dmg * ATP + dmgADPdmg * ADP + dmgAMPdmg * AMP + dmgPidmg * Pi + dmgPCRdmg * PCr + dmgG1Pdmg * G1P + dmgFDPdmg * FBP + dmgG3Pdmg * G3P + dmgDHAPdmg * DHAP + dmgPEPdmg * PEP + dmg2PGdmg * P2G + dmgLACdmg * LAC)
- RHSterm1_mgODE = (dmgATP2dpH * ATP + dmgADPdpH * ADP + dmgAMPdpH * AMP + dmgPidpH * Pi + dmgPCRdpH * PCr + dmgG1PdpH * G1P + dmgFDPdpH * FBP + dmgG3PdpH * G3P + dmgDHAPdpH * DHAP + dmgPEPdpH * PEP + dmg2PGdpH * P2G + dmgLACdpH * LAC) / denom_mgODE
- denomMgpHODE = 1 - RHSterm1_mgODE * pHODEterm2
- dPCrdt = CK
- dCrdt = -CK
- dNADdt = -v_GAPDH - v_G3PDH + v_LDH
- dNADHdt = v_GAPDH + v_G3PDH - v_LDH
- dATPdt = -CK - ADK - v_PFK + v_PGK + v_PK - ATPase
- dADPdt = CK + 2 * ADK + v_PFK - v_PGK - v_PK + ATPase
- dAMPdt = -ADK
- dPidt = -(flux_GPa + flux_GPb) - v_GAPDH + ATPase
- dGlydt = -(flux_GPa + flux_GPb)
- dG1Pdt = flux_GPa + flux_GPb - v_PGLM
- dG6Pdt = v_PGLM - v_PGI
- dF6Pdt = v_PGI - v_PFK
- dFBPdt = v_PFK - v_ALD
- dDHAPdt = v_ALD + v_TPI + v_G3PDH
- dG3Pdt = -v_G3PDH
- dGAPdt = v_ALD - v_TPI - v_GAPDH
- dBGPdt = v_GAPDH - v_PGK
- dP3Gdt = v_PGK - v_PGM
- dP2Gdt = v_PGM - v_ENOL
- dPEPdt = v_ENOL - v_PK
- dPYRdt = v_PK - v_LDH
- dLACdt = v_LDH
- RHSterm2_mgODE = (mgATP2 * dATPdt + mgADP * dADPdt + mgAMP * dAMPdt + mgPi * dPidt + mgPCR * dPCrdt + mgG1P * dG1Pdt + mgFDP * dFBPdt + mgG3P * dG3Pdt + mgDHAP * dDHAPdt + mgPEP * dPEPdt + mg2PG * dP2Gdt + mgLAC * dLACdt) / denom_mgODE
- fixmg = 1
- fixpH = Par_99

Parameters
R = 0.008314; T1 = 298.15; PCr = 1e-09; Cr = 0.03; NAD = 0.0005; NADH = 1e-09; ATP = 0.005; ADP = 1e-09; AMP = 1e-09; Pi = 0.03; Gly = 0.04; G1P = 1e-09
G6P = 1e-09; F6P = 1e-09; FBP = 1e-09; DHAP = 1e-09; G3P = 1e-09; GAP = 1e-09; BPG = 1e-09; P3G = 1e-09; P2G = 1e-09; PEP = 1e-09; PYR = 1e-09; LAC = 1e-09
Mg = 0.000513266; pH_calc = 7.8; protonload = 0